RHEA:26542: (R)-amidase

Enzyme classification: EC 3.5.1.100, (R)-amidase
Equation: (R)-piperazine-2-carboxamide + H2O = (R)-piperazine-2-carboxylate + NH4(+)
Left side:
- (R)-piperazine-2-carboxamide [(R)-piperazin-4-ium-2-carboxamide(1+)]: CHEBI:58916; formula C5H12N3O, charge 1; SMILES NC(=O)[C@H]1C[NH2+]CCN1
- H2O [water]: CHEBI:15377; formula H2O, charge 0; SMILES O
Right side:
- (R)-piperazine-2-carboxylate [(R)-piperazine-2-carboxylic acid zwitterion]: CHEBI:58917; formula C5H10N2O2, charge 0; SMILES O=C([O-])[C@H]1CNCC[NH2+]1
- NH4(+) [ammonium]: CHEBI:28938; formula H4N, charge 1; SMILES [NH4+]
Reaction SMILES (left to right): NC(=O)[C@H]1C[NH2+]CCN1.[H]O[H]>>O=C([O-])[C@H]1CNCC[NH2+]1.[H][N+]([H])([H])[H]
Status: approved, chemically balanced.
Cross-references: MetaCyc RXN-10759; KEGG R09647

Enzymes curated in Swiss-Prot (1 proteins, 1 organisms):
- Pseudomonas sp: ramA, (R)-stereoselective amidase (Q75SP7; experimental; PMID:15066183)

Literature: PMID:15066183
